Zur regulon
Clavibacter michiganensis subsp. michiganensis NCPPB 382, RegPrecise 3

Biological process: Zinc homeostasis
Effector: Zinc ion, (Zn2+)
Regulator family: FUR
Regulator locus tag: CMM_2938
Regulog: Zur - Actinobacteria
Regulator type: Transcription factor
Regulation mode: repressor
Size: 12 genes in 6 operons
Method: comparative genomics reconstruction; positions are relative to the first gene's start codon

Regulated operons:
- znuA-znuC-znuB-zur. Site: TAGTGAGACTGGTTATCAATA at -37 (score 5.1). Genes: znuA (CMM_2941): Zinc ABC transporter, periplasmic-binding protein ZnuA; znuC (CMM_2940): Zinc ABC transporter, ATP-binding protein ZnuC; znuB (CMM_2939): Zinc ABC transporter, inner membrane permease protein ZnuB; zur (CMM_2938): Zinc uptake regulation protein Zur.
- rpmJ2. Site: TATTGAGAACCGTTCTCGTGA at -34 (score 5). Genes: rpmJ2 (CMM_0025): 50S ribosomal protein L36.
- znuC4. Site: GAATGAGAATGCTTATCAACT at -37 (score 4.4). Genes: znuC4 (CMM_0174): Zinc ABC transporter, ATP-binding protein ZnuC.
- yciC2. Site: AGATGAGAACGGTTCTCTTCT at -32 (score 4.2). Genes: yciC2 (CMM_0314): Putative metal chaperone, involved in Zn homeostasis, GTPase of COG0523 family.
- yciC2. Site: TCACGAGAACGGTTCTCAATA at -31 (score 5). Genes: yciC2 (CMM_0026): Putative metal chaperone, involved in Zn homeostasis, GTPase of COG0523 family.
- znuB2-SCO00474-znuA2-SCO0472. Site: AGTTGATAAGCATTCTCATTC at -40 (score 4.4). Genes: znuB2 (CMM_0175): Zinc ABC transporter, inner membrane permease protein ZnuB; SCO00474 (CMM_0176): WD40/YVTN repeat-like-containing domain; znuA2 (CMM_0177): Zinc ABC transporter, periplasmic-binding protein ZnuA; SCO0472 (CMM_0178): WD40/YVTN repeat-like-containing domain.
